Kinase: Ephb2 (Eph receptor B2)
Species: Rattus norvegicus
Database: PhosphoSitePlus kinase-substrate dataset
Notation: residue and position, then seven residues on each side, with modifiable residues in lower case

Substrates (1):
- Sdc2 (syndecan 2): Y191 RKPssAAyQKAPTKE in Syndecan (in vivo and in vitro, human kinase); Y179 RKKDEGSyDLGERKP in Syndecan (in vivo and in vitro, human kinase)
